Zinc import ATP-binding protein ZnuC (znuC, PA5500)

Organism: Pseudomonas aeruginosa PAO1
Location: Cell inner membrane; Peripheral membrane protein
General function: Involved in nucleotide binding
Specific function: Part of the ABC transporter complex ZnuABC involved in zinc import. Responsible for energy coupling to the transport system

Metabolites
Adenosine triphosphate; ADP; Hydrogen ion; Phosphate; Water; Zinc

Gene Ontology
Component: cell part; membrane; plasma membrane
Function: adenyl nucleotide binding; adenyl ribonucleotide binding; ATP binding; ATPase activity; binding; catalytic activity; cation transmembrane transporter activity; di-, tri-valent inorganic cation transmembrane transporter activity; hydrolase activity; hydrolase activity, acting on acid anhydrides; hydrolase activity, acting on acid anhydrides, in phosphorus-containing anhydrides; inorganic cation transmembrane transporter activity; ion transmembrane transporter activity; nucleoside binding; nucleoside-triphosphatase activity; nucleotide binding; purine nucleoside binding; pyrophosphatase activity; substrate-specific transmembrane transporter activity; transmembrane transporter activity; transporter activity; zinc ion transmembrane transporter activity; zinc transporting ATPase activity
Process: cation transport; establishment of localization; ion transport; metal ion transport; transition metal ion transport; transport; zinc ion transport